Relations of Homo sapiens PTEN in PathBank, through Pathway Commons
The pairs below are inferred automatically from reactions and complexes. Any citations are for those, not for the pair itself.

PTEN catalyses a step that follows the step catalysed by PIP5K1A [PMID 1652056, 1654322, 7982920, 8052307, 8128219, 8632828 and 47 more].
PTEN catalyses a step that precedes the step catalysed by INPP5D [PMID 1652056, 7556092, 7982920, 8052307, 8643691, 9029085 and 34 more]; INPP5E [PMID 9593664, 10764818]; PLCB1 [PMID 1333955, 1374290, 1376928, 1599430, 1644792, 1705565 and 29 more]; SYNJ1 [PMID 1718960, 7721860, 7761412, 8006039, 8552192, 8681945 and 15 more].